Enzyme: Transferred to 3.5.1.28
EC 3.4.17.7
Class: Hydrolases > Acting on peptide bonds (peptidases) > Metallocarboxypeptidases

Comment
  Transferred entry: acylmuramoyl-alanine carboxypeptidase. Now EC 3.5.1.28, N-acetylmuramoyl-L-alanine amidase

History
  EC 3.4.17.7 created 1978, deleted 1992
